Tooth mineralization enabled by dlx3b Drer
Organism: Danio rerio
Type: Gene Ontology causal activity model
Gene products: dlx3b

Activities:
1. activity of dlx3b [mutant phenotype: PMID 32117623]
   is causally upstream of or within tooth mineralization [mutant phenotype: PMID 32117623]
2. activity of dlx3b [mutant phenotype: PMID 32117623]
   is causally upstream of or within regulation of bone development [mutant phenotype: PMID 32117623]